Pathway figure: Nucleotide Metabolism, Oncogene-Induced Senescence and Cancer
Paper: Nucleotide Metabolism, Oncogene-Induced Senescence and Cancer. Katherine M. Aird, et al. Cancer Lett. ;356(2):204-210. PMC4115046, F2
Possible Homo sapiens genes, matched automatically to the figure's text: RRM1, RRM2, RRM2B

Caption: Synthesis of nucleotides begins with formation of ribose-5-phosphate from glucose. Along with glutamine, which donates the necessary nitrogen, a number of modifications lead to formation of nucleotides. A change in RRM1, RRM2, or p53R2 expression can lead to dNTP pool imbalances. Ultimately, this imbalance leads to replication stress and impaired DNA damage repair, which consequently increases DNA damage, genomic instability, and mutations. This ultimately contributes to cell transformation and cancer. Numerous inhibitors have been developed to inhibit RRM2 and p53R2, including HU (hydroxyurea), trimidox, Triapine (3-AP), and GTI-2040.
